An enzyme class
Reactions measured:
- 4-Hydroxy-2-oxoglutarate <-> Pyruvate + Glyoxylate
- D-4-Hydroxy-2-oxoglutarate <-> Pyruvate + Glyoxylate
- L-4-Hydroxy-2-oxoglutarate <-> Pyruvate + Glyoxylate
- Oxaloacetate <-> Pyruvate + CO2

EC 4.1.3.16, 4-hydroxy-2-oxoglutarate aldolase (SABIO-RK enzyme)
Other names: 4-hydroxy-2-oxoglutarate glyoxylate-lyase (pyruvate-forming); 2-oxo-4-hydroxyglutarate aldolase; hydroxyketoglutaric aldolase; 4-hydroxy-2-ketoglutaric aldolase; 2-keto-4-hydroxyglutaric aldolase; 4-hydroxy-2-ketoglutarate aldolase; 2-keto-4-hydroxyglutarate aldolase; 2-oxo-4-hydroxyglutaric aldolase; DL-4-hydroxy-2-ketoglutarate aldolase; hydroxyketoglutarate aldolase; 2-keto-4-hydroxybutyrate aldolase; 4-hydroxy-2-oxoglutarate glyoxylate-lyase; KHGA
Class: Lyases > Carbon-carbon lyases > Oxo-acid-lyases